# Nucleolar ribonuclease P complex
Organism: Homo sapiens
Complex Portal accession: CPX-2877
Assembly: Heterododecamer

Responsible for the 5' endonucleolytic cleavage of precursor tRNAs (pre-tRNAs), catalyzing phosphodiester bond hydrolysis to remove approximately 12 leader nucleotides to yield mature tRNAs. The RNA subunit of the nucleolar RNase P is a catalytically active ribozyme that is capable of both recognizing and cleaving substrates efficiently and accurately.

Properties: The catalytic H1 RNA mainly resides on one side of the complex, with the proteins on the other, wrapping around the RNA and stabilizing it in an extended conformation optimal for substrate binding.

Gene Ontology: nucleolar ribonuclease P complex (GO:0005655); tRNA 5'-leader removal (GO:0001682); tRNA binding (GO:0000049); ribonuclease P activity (GO:0004526); nucleus (GO:0005634)

Components:
POP7 (Ribonuclease P protein subunit p20, UniProt O75817), 1 copy
RPP40 (Ribonuclease P protein subunit p40, UniProt O75818), 1 copy
RPP14 (Ribonuclease P protein subunit p14, UniProt O95059), 1 copy
POP4 (Ribonuclease P protein subunit p29, UniProt O95707), 1 copy
RPP38 (Ribonuclease P protein subunit p38, UniProt P78345), 1 copy
RPP30 (Ribonuclease P protein subunit p30, UniProt P78346), 2 copies
POP5 (Ribonuclease P/MRP protein subunit POP5, UniProt Q969H6), 1 copy
POP1 (Ribonucleases P/MRP protein subunit POP1, UniProt Q99575), 1 copy
RPP25 (Ribonuclease P protein subunit p25, UniProt Q9BUL9), 1 copy
RPP21 (Ribonuclease P protein subunit p21, UniProt Q9H633), 1 copy
RNA URS000013F331_9606, 1 copy

EC: 3.1.26.5
Reactome: R-HSA-5696795
PDB structures: 6CWX, 6AHR
EMDB maps: EMD-9626
Evidence: physical interaction evidence used in manual assertion (ECO:0000353); intact:EBI-28957387
References: PMID 16723659, PMID 30454648, PMID 34638646